Vkorc1l1 (MGI:MGI:1916818)
GO-CAM causal activity model. Organism: Mus musculus.

Annotated activities:
- Vkorc1l1 acts causally upstream of or within vitamin K metabolic process [sequence orthology: GO_REF:0000008]